# sigma-54 dependent transcriptional regulator, dga operon transcriptional activator
KEGG ortholog K17473
Symbol: dgaR

Functional classification
KEGG Orthology (KO) > Brite Hierarchies > Protein families: genetic information processing > Transcription factors
Transcription factors > Prokaryotic type > Helix-turn-helix > Other families

Cross-references
COG: COG1221 COG3933

References
Miller KA et al. Salmonella utilizes D-glucosaminate via a mannose family phosphotransferase system permease and associated enzymes. J Bacteriol 195:4057-66 (2013) PMID:23836865
